Causal activity model. Organism: Mus musculus.

1. activity of Pomgnt1 [mutant phenotype: PMID 21460210]
   occurs in: brain [PMID 21460210]
   is causally upstream of or within protein O-linked glycosylation via mannose [mutant phenotype: PMID 21460210]

Gene products: Pomgnt1

Model: Pomgnt1 mouse PMID:21460210